MNXR129749: creatine kinase

Reaction: H(+) (MNXM1) + dCDP (MNXM411) + N-phosphocreatine (MNXM90130) = dCTP (MNXM360) + creatine (MNXM728947)
Mass and charge balanced.
Compounds:
- H(+) (MNXM1; mnx:PROTON), H, charge 1, SMILES [H+]
- dCDP (MNXM411; chebi:58593), C9H12N3O10P2, charge -3, SMILES NC1=NC(=O)N([C@H]2C[C@H](O)[C@@H](COP(=O)([O-])OP(=O)([O-])[O-])O2)C=C1
- N-phosphocreatine (MNXM90130; chebi:58092), C4H8N3O5P, charge -2, SMILES CN(CC(=O)[O-])C(=[NH2+])NP(=O)([O-])[O-]
- dCTP (MNXM360; chebi:61481), C9H12N3O13P3, charge -4, SMILES NC1=NC(=O)N([C@H]2C[C@H](O)[C@@H](COP(=O)([O-])OP(=O)([O-])OP(=O)([O-])[O-])O2)C=C1
- creatine (MNXM728947; chebi:57947), C4H9N3O2, charge 0, SMILES CN(CC(=O)[O-])C(N)=[NH2+]
EC numbers: 2.7.3.2 (creatine kinase)

The same reaction in each source database:
- SABIO-RK 10474: dCDP + Phosphocreatine = dCTP + Creatine
